Type: peptide

Targets:
- V2 receptor [Avpr2] (antagonist; pKd 9.4; rat; PMID 9792651)
- V2 receptor [AVPR2] (antagonist; pKd 9.1; human; PMID 9792651)

Ligand: [125I]d(CH2)5[D-Tyr(Et)2,Val4,Tyr-NH29]AVP